MNXR159240: 2-lysophosphatidylcholine O-acyl transferase (22:6(4Z,7Z,10Z,13Z,16Z,19Z)/16:0)

Reaction: 1-22:6(4Z,7Z,10Z,13Z,16Z,19Z)-2-lysophosphatidylcholine (MNXM1091655) + hexadecanoyl-CoA (MNXM1106160) = Phosphatidylcholine(22:6(4Z,7Z,10Z,13Z,16Z,19Z)/16:0) (MNXM1093810) + CoA (MNXM727276)
Not balanced or not checked.
Compounds:
- 1-22:6(4Z,7Z,10Z,13Z,16Z,19Z)-2-lysophosphatidylcholine (MNXM1091655; biggM:1agpc226)
- hexadecanoyl-CoA (MNXM1106160; chebi:57379), C37H62N7O17P3S, charge -4, SMILES CCCCCCCCCCCCCCCC(=O)SCCNC(=O)CCNC(=O)[C@H](O)C(C)(C)COP(=O)([O-])OP(=O)([O-])OC[C@H]1O[C@@H](N2C=NC3=C2N=CN=C3N)[C@H](O)[C@@H]1OP(=O)([O-])[O-]
- Phosphatidylcholine(22:6(4Z,7Z,10Z,13Z,16Z,19Z)/16:0) (MNXM1093810; biggM:pc226n3160)
- CoA (MNXM727276; chebi:57287), C21H32N7O16P3S, charge -4, SMILES CC(C)(COP(=O)([O-])OP(=O)([O-])OC[C@H]1O[C@@H](N2C=NC3=C2N=CN=C3N)[C@H](O)[C@@H]1OP(=O)([O-])[O-])[C@@H](O)C(=O)NCCC(=O)NCCS

The same reaction in each source database:
- BiGG LPCAT_DHA_PALM_sn2_c (2-lysophosphatidylcholine O-acyl transferase (22:6(4Z,7Z,10Z,13Z,16Z,19Z)/16:0)): Coenzyme A + Phosphatidylcholine(22:6(4Z,7Z,10Z,13Z,16Z,19Z)/16:0) = Palmitoyl-CoA (n-C16:0CoA) + 1-22:6(4Z,7Z,10Z,13Z,16Z,19Z)-2-lysophosphatidylcholine
